Pathway: pentose phosphate pathway
Organism: Ectopseudomonas mendocina (strain ymp) (Pseudomonas mendocina)

Class: Carbohydrate degradation

Sub-pathway: D-glyceraldehyde 3-phosphate and beta-D-fructose 6-phosphate from D-ribose 5-phosphate and D-xylulose 5-phosphate (non-oxidative stage)
Step 2 of 3: Transaldolase, gene tal (Pmen_1931), UniProt A4XTM7, EC 2.2.1.2
  D-sedoheptulose 7-phosphate + D-glyceraldehyde 3-phosphate = D-erythrose 4-phosphate + beta-D-fructose 6-phosphate [RHEA:17053]
  Location: Cytoplasm
  Function: Transaldolase involved in the non-oxidative phase in the pentose phosphate pathway. Catalyzes the reversible conversion of sedoheptulose-7-phosphate and D-glyceraldehyde 3-phosphate into erythrose-4-phosphate and beta-D-fructose 6-phosphate. Transaldolase is important for the balance of metabolites in the pentose-phosphate pathway.
  Evidence for the pathway: by sequence model
